IL-17 signaling pathway cascades obtained from the global proteome data by KEGG pathway analysis
Quantitative proteomics analysis of lysine 2-hydroxyisobutyrylation in IgA nephropathy. Shaoying Huang, et al. Clin Proteomics. 2021;18:7. PMC7869230, Fig. 9

The IL-17 signaling pathway cascades obtained from the global proteome data by KEGG pathway analysis. The proteins in red are upregulated

Possible Homo sapiens genes, matched automatically to the figure's text: ELL, TRADD, FADD, BOLL, TAB2, CCL7, CCL2, MT-CO2, TNF, IL17RC, TRAF6, TRAF2, MMP3, MMP9, TRAF4, USP25, CD4, IL17RE, IL17RB, 100187907, IL17D, CD44
